L-tryptophan biosynthesis in Pelodictyon phaeoclathratiforme (strain DSM 5477 / BU-1)

Class: Amino-acid biosynthesis

Sub-pathway: L-tryptophan from chorismate
Step 2 of 5: Anthranilate phosphoribosyltransferase, gene trpD (Ppha_0709), UniProt B4SE13, EC 2.4.2.18
  N-(5-phospho-beta-D-ribosyl)anthranilate + diphosphate = 5-phospho-alpha-D-ribose 1-diphosphate + anthranilate [RHEA:11768]
  Cofactors: Mg(2+)
  Evidence for the pathway: by sequence model
Step 3 of 5: N-(5'-phosphoribosyl)anthranilate isomerase, gene trpF (Ppha_2096), UniProt B4SD44, EC 5.3.1.24
  N-(5-phospho-beta-D-ribosyl)anthranilate = 1-(2-carboxyphenylamino)-1-deoxy-D-ribulose 5-phosphate [RHEA:21540]
  Evidence for the pathway: by sequence model
Step 4 of 5: Indole-3-glycerol phosphate synthase, gene trpC (Ppha_0650), UniProt B4SDV8, EC 4.1.1.48
  1-(2-carboxyphenylamino)-1-deoxy-D-ribulose 5-phosphate + H(+) = (1S,2R)-1-C-(indol-3-yl)glycerol 3-phosphate + CO2 + H2O [RHEA:23476]
  Evidence for the pathway: by sequence model
Step 5 of 5: Tryptophan synthase alpha chain, gene trpA (Ppha_0840), UniProt B4SEN7, EC 4.2.1.20
  (1S,2R)-1-C-(indol-3-yl)glycerol 3-phosphate + L-serine = D-glyceraldehyde 3-phosphate + L-tryptophan + H2O [RHEA:10532]
  Evidence for the pathway: by sequence model
